A biosynthetic gene cluster
Organism: Streptomyces globisporus (NCBI taxon 1908)
Biosynthetic class: PKS, Type II
Locus: OK172319.1, positions 4695-31865. Evidence linking the locus to the compound: Heterologous expression [doi:10.1021/acschembio.5c00299]; Knock-out studies [doi:10.1021/acschembio.5c00299]
Annotation: completeness unknown, quality questionable.

Annotated genes
- sgl3 (UDM84785.1): beta-ketoacyl synthase
- sgl4 (UDM84786.1): beta-ketoacyl-[acyl-carrier-protein] synthase family protein

References: doi:10.1021/acschembio.5c00299

This cluster makes Globismycin A, Medermycin , 3-Methyl-antibiotic G-15F , Aloesaponarin II  (MIBiG BGC0003232).

Compounds
- Globismycin A: C18H14O6, 326.0800 Da; SMILES CC1=CC2=C3C(C=CC=C3O1)=C4C(OC(O)(CO)C4=O)=C2C(C)=O; structure evidence: Mass spectrometry [doi:10.1021/acschembio.5c00299]; X-ray crystallography [doi:10.1021/acschembio.5c00299]
- Medermycin : C24H27NO8, 457.1737 Da; SMILES C[C@H]1O[C@@H]2CC(=O)O[C@@H]2C2=C1C(=O)C1=C(C=CC([C@H]3C[C@@H](N(C)C)[C@H](O)[C@@H](C)O3)=C1O)C2=O; structure evidence: NMR [doi:10.1021/acschembio.5c00299]; database ids npatlas:NPA021141
- 3-Methyl-antibiotic G-15F : C23H27NO6, 413.1838 Da; SMILES CC1=CC2=C(C(=O)C3=C(C=CC([C@H]4C[C@@H](N(C)C)[C@H](O)[C@@H](C)O4)=C3O)C2=O)[C@@H](C)O1; structure evidence: NMR [doi:10.1021/acschembio.5c00299]
- Aloesaponarin II : C15H10O4, 254.0579 Da; SMILES CC1=CC(O)=CC2=C1C(=O)C1=C(O)C=CC=C1C2=O; structure evidence: NMR [doi:10.1021/acschembio.5c00299]; database ids pubchem:3085033